A lipid-related gene of Homo sapiens (LIPID MAPS Proteome Database).

EC Number: 1.14.13.159
Summary: This gene encodes a member of the cytochrome P450 superfamily of enzymes. The cytochrome P450 proteins are monooxygenases which catalyze many reactions involved in drug metabolism and synthesis of cholesterol, steroids and other lipids. This enzyme is a microsomal vitamin D hydroxylase that converts vitamin D into the active ligand for the vitamin D receptor. A mutation in this gene has been associated with selective 25-hydroxyvitamin D deficiency. [provided by RefSeq, Jul 2008]
Biophysicochemical Properties: Kinetic parameters: KM=0.67 uM for vitamin D(2) {ECO
Catalytic Activity: Calciol + O(2) + NADPH = calcidiol + NADP(+) H(2)O. {ECO
Cofactor: Name=heme; Xref=ChEBI
Disease: Rickets vitamin D-dependent 1B (VDDR1B) [MIM
Function: Has a D-25-hydroxylase activity on both forms of vitamin D, vitamin D(2) and D(3). {ECO
Similarity: Belongs to the cytochrome P450 family.
Subcellular Location: Endoplasmic reticulum membrane; Peripheral membrane protein. Microsome membrane; Peripheral membrane protein.
Subunit: Homodimer.
Reactome pathways: Vitamin D (calciferol) metabolism; Vitamins
GO function: heme binding (IEA); iron ion binding (IEA); monooxygenase activity (IEA); oxidoreductase activity, acting on paired donors, with incorporation or reduction of molecular oxygen (IEA); vitamin D3 25-hydroxylase activity (IEA)
GO process: small molecule metabolic process (TAS); steroid metabolic process (TAS); vitamin D metabolic process (TAS); vitamin metabolic process (TAS); xenobiotic metabolic process (TAS)
GO component: endoplasmic reticulum membrane (TAS)
Domains: Cytochrome P450; Cytochrome P450, E-class, group I; Cytochrome P450, conserved site

The entry described above is CYP2R1, cytochrome P450, family 2, subfamily R, polypeptide 1 (Homo sapiens).